TNNI3K (TNNI3 interacting kinase)
Signalling relations curated in SPIKE. Organism: Homo sapiens.

Interacts with: FABP3 (Y2H) [PMID 12721663]; ACTC1 (Y2H) [PMID 12721663]; TNNC1 (Y2H) [PMID 12721663]; HADHB (Y2H) [PMID 12721663]; ACTA1 (Y2H) [PMID 12721663]; AIP (Y2H) [PMID 12721663]